N(6)-(D-psicosyl)-L-lysyl-[protein] (cpd42954) in ModelSEED biochemistry

Formed in:
- D-Allose + L-lysyl-[protein] <=> H2O + N(6)-(D-psicosyl)-L-lysyl-[protein] (rxn49243)
Consumed in:
- ATP + N(6)-(D-psicosyl)-L-lysyl-[protein] <=> ADP + H+ + N(6)-(3-O-phospho-D-psicosyl)-L-lysyl-[protein] (rxn55044)